Reaction: acetyl-CoA(4-) (CHEBI:57288) + N-hydroxyarylamine (CHEBI:13792) => coenzyme A(4-) (CHEBI:57287) + N-acetoxyarylamine (CHEBI:21494)

Catalytic residues:
- His107 (His107 in PDB 1e2t chain A, CATH 2.40.128.150): modifies pKa, proton shuttle (general acid/base)
- Asp122 (Asp122 in PDB 1e2t chain A, CATH 2.40.128.150): modifies pKa
- Glu39 (Glu39 in PDB 1e2t chain A, CATH 3.30.1120.150): electrostatic stabiliser
- Arg64 (Arg64 in PDB 1e2t chain A): electrostatic stabiliser
- Cys69 (Cys69 in PDB 1e2t chain A): covalent catalysis, electrostatic stabiliser, proton shuttle (general acid/base)

Mechanism proposal 1 (rating 3 of 3): The N-acetylation mechanism involves the transfer of an acetyl group from acetyl coenzyme A to the aryl substrate. The main catalytic residue, Cys 69 has been shown to form a reactive acyl-enzyme intermediate which is readily deacetylated by the basic N atom of the amine substrate. The close proximity Arg 64, along with the conserved Glu 39 are thought to stabilise the conformation of the Cys 69, and are not involved in a general base activation mechanism at Cys 69 as has been suggested in some work. The low pKa of Cys 69 associated with the formation of a nucleophilic thiolate at physiological pH levels results in a highly activated acetyl- enzyme intermediate (the lower the pKa, the more stable the conjugate acid).
Step 1. 
References: (PMID:10876241); (PMID:7889864)

The enzyme is N-hydroxyarylamine O-acetyltransferase (EC 2.3.1.118), M-CSA entry 515. Reference protein: nhoA (Q00267) of Salmonella typhimurium (strain LT2 / SGSC1412 / ATCC 700720).
The N acetyl-transferase (NAT) family of enzymes N-acetylate arlyhydrazines and arylamines. The transfer of an acetyl group from acetyl coenzyme A to a substrate was first noted in the deactivation of the drug isonizid, where the rate of deactivation varied between individuals, as explained by pharmacogenetic variation in the rate of NAT activity. NAT enzymes are also involved in the metabolism and detoxification of arylamine and arylhydroxylamine carcinogenic substrates.
